lucifer yellow
Mus musculus, Comparative Toxicogenomics Database, MeSH C017475

Effects on cell and tissue processes:
- [Diethylnitrosamine results in decreased gap junction channel activity] which results in decreased transport of lucifer yellow, in Liver, Parenchymal Tissue (PMID 36037915)
- mitoquinone inhibits the reaction [[Diethylnitrosamine results in decreased gap junction channel activity] which results in decreased transport of lucifer yellow], in Liver, Parenchymal Tissue (PMID 36037915)
